ADP-ribosyl-[dinitrogen reductase] hydrolase
KEGG ortholog K05521
Symbol: draG
EC: 3.2.2.24
